N1,N5,N10-Triferuloyl spermidine (cpd18053) in ModelSEED biochemistry

formula C37H43N3O9, charge 0; SMILES COc1cc(/C=C/C(=O)NCCCCN(CCCNC(=O)/C=C/c2ccc(O)c(OC)c2)C(=O)/C=C/c2ccc(O)c(OC)c2)ccc1O; InChIKey KMJWIBDYGUTEFB-WLJYFSRTSA-N

Synonyms: triferuloyl spermidine

KEGG C18071; MetaCyc CPD-12214

Formed in:
- Spermidine + 3 Feruloyl-CoA <=> 3 CoA + 3 H+ + N1,N5,N10-Triferuloyl spermidine (rxn21584, EC 2.3.1.-, 2.3.1.M34)
- 3 S-Adenosyl-L-methionine + N1,N5,N10-Tricaffeoyl spermidine <=> 3 S-Adenosyl-homocysteine + 3 H+ + N1,N5,N10-Triferuloyl spermidine (rxn21586, EC 2.1.1.-)
Consumed in:
- N1,N5,N10-Triferuloyl spermidine => N1,N5,N10-Tricaffeoyl spermidine (rxn15889, EC 2.1.1.-)
- N1,N5,N10-Triferuloyl spermidine => N1,N5,N10-Tri-(hydroxyferuloyl)-spermidine (rxn15890, EC 1.14.13.-)
- 3 O2 + N1,N5,N10-Triferuloyl spermidine + 3 Donor-H2 <=> 3 H2O + N1,N5,N10-Tri-(hydroxyferuloyl)-spermidine + 3 Acceptor (rxn21587, EC 1.14.-.-)
- 3 O2 + N1,N5,N10-Triferuloyl spermidine + 3 Reduced flavin <=> 3 H2O + 3 H+ + 3 Flavin + N1,N5,N10-Tri-(hydroxyferuloyl)-spermidine (rxn45367)